Kinase: Pik3cd (phosphatidylinositol-4,5-bisphosphate 3-kinase catalytic subunit delta)
Species: Mus musculus
Database: PhosphoSitePlus kinase-substrate dataset
Notation: residue and position, then seven residues on each side, with modifiable residues in lower case

Substrates (1):
- Btk (Bruton agammaglobulinemia tyrosine kinase): Y551 RYVLDDEyTsSVGSK in PK_Tyr_Ser-Thr (in vivo); Y223 LKKVVALyDyMPMNA in SH3_1 (in vivo)
